MNXR160966: Phospholipase A2 (16:1(9Z)/18:3(9Z,12Z,15Z)) (phosphatidylethanolamine)

Reaction: Phosphatidylethanolamine(16:1(9Z)/18:3(9Z,12Z,15Z)) (MNXM1093860) + H2O (WATER) = (9Z,12Z,15Z)-octadecatrienoate (MNXM1108303) + a 1-acyl-sn-glycero-3-phosphoethanolamine (n-C16:1) (MNXM6601)
Not balanced or not checked.
Compounds:
- Phosphatidylethanolamine(16:1(9Z)/18:3(9Z,12Z,15Z)) (MNXM1093860; biggM:pe1619Z183n3)
- H2O (WATER; mnx:WATER), H2O, charge 0, SMILES [H]O[H]
- (9Z,12Z,15Z)-octadecatrienoate (MNXM1108303; chebi:32387), C18H29O2, charge -1, SMILES CC/C=C\C/C=C\C/C=C\CCCCCCCC(=O)[O-]
- a 1-acyl-sn-glycero-3-phosphoethanolamine (n-C16:1) (MNXM6601; metacycM:CPD0-2151), C21H42NO7P, charge 0, SMILES CCCCCCCCC=CCCCCCC(=O)OC[C@@H](O)COP(=O)([O-])OCC[NH3+]

The same reaction in each source database:
- BiGG PLA2PE_HDE_ALNA_c (Phospholipase A2 (16:1(9Z)/18:3(9Z,12Z,15Z)) (phosphatidylethanolamine)): H+ + Alpha-Linolenic acid, C18:3, n-3 + 1-Acyl-sn-glycero-3-phosphoethanolamine (n-C16:1) = H2O H2O + Phosphatidylethanolamine(16:1(9Z)/18:3(9Z,12Z,15Z))
